microRNA: hsa-miR-425-3p
Species: Mus musculus
Database: miRTarBase
Content: experimentally tested microRNA to target interactions; genes are those of the organism named

Weak evidence from HITS-CLIP聽, PMID 24038734 (1):
- Vav3 (vav guanine nucleotide exchange factor 3)
